RSBN1: innate immunity interactions
Curated in InnateDB. Organism: Homo sapiens.

ZRANB2 interacts with RSBN1 (physical association). anti tag coimmunoprecipitation, epithelial cell, embryonic kidney cell line, PMID 26186194